Mutational Activation of the NRF2 Pathway Upregulates Kynureninase Resulting in Tumor Immunosuppression and Poor Outcome in Lung Adenocarcinoma
Mutational Activation of the NRF2 Pathway Upregulates Kynureninase Resulting in Tumor Immunosuppression and Poor Outcome in Lung Adenocarcinoma. Johannes F. Fahrmann, et al. Cancers (Basel). 2022 May;14(10):2543. PMC9139317, F5

Proposed Schematic. NRF2 activation promotes KYNU upregulation in lung adenocarcinoma, resulting in an immunosuppressive tumor microenvironment characterized by elevated tumor T-cell infiltration, including T regulatory TILs, and concordant increases in protein expression of immune checkpoint blockade-related PD1 and PD-L1 and poor prognosis. Abbreviations: AFMID—arylformamidase; AH—anthranilate hydroxylase; IDO—indoleamine 2,3-dioxygenase; KEAP1—Kelch-like ECH-associated protein 1; KMO—kynurenine 3-monooxygenase; KYNU—kynureninase; NRF2—nuclear factor erythroid factor 2-related factor 2; PD1—programmed cell death protein-1; PDL1—programmed cell death ligand-1; sMAF—small musculoaponeurotic fibrosarcoma proteins; TDO—tryptophan 2,3-dioxygenase; Treg—regulatory T-cell.

Text mining of the figure suggests these Homo sapiens genes: IDO2, IDO1, AFMID, KYNU, KMO
Text mining of the figure suggests these Mus musculus genes: Ido2, Ido1, Afmid, Kynu, Kmo
